Guanine26-in-tRNA (cpd27200) in ModelSEED biochemistry

formula C10H11N5O11P2R2, charge -2; SMILES *OP(=O)([O-])OC[C@H]1O[C@@H](n2cnc3c(=O)[nH]c(N)nc32)[C@H](O)[C@@H]1OP(=O)([O-])O*

Synonyms: a guanine26 in tRNA

MetaCyc Guanine26-in-tRNA

Consumed in:
- S-Adenosyl-L-methionine + Guanine26-in-tRNA <=> S-Adenosyl-homocysteine + H+ + tRNA-Containing-N2-Methylguanine-26 (rxn22833, EC 2.1.1.216)
- 2 S-Adenosyl-L-methionine + Guanine26-in-tRNA <=> 2 S-Adenosyl-homocysteine + 2 H+ + tRNA-Containing-N2-dimethylguanine-26 (rxn22835, EC 2.1.1.216)